A KEGG ortholog group

Reactions catalysed
* Geranyl diphosphate <=> Myrcene + Diphosphate (R02009)

Pathways
* Monoterpenoid biosynthesis (map00902)
* Biosynthesis of secondary metabolites (map01110)

Functional classification
* Enzymes > 4. Lyases > 4.2  Carbon-oxygen lyases > 4.2.3  Acting on phosphates > 4.2.3.15  myrcene synthase

The ortholog described above: myrcene/ocimene synthase
KEGG ortholog K12467
EC: 4.2.3.15

Genes in model organisms
* Arabidopsis thaliana (thale cress): TPS10, AT3G25810

Cross-references
* GO: 0050551

References
* Bohlmann J et al. Monoterpene synthases from grand fir (Abies grandis). cDNA isolation, characterization, and functional expression of myrcene synthase, (-)-(4S)-limonene synthase, and (-)-(1S,5S)-pinene synthase. J Biol Chem 272:21784-92 (1997) PMID:9268308
* Chen F et al. Biosynthesis and emission of terpenoid volatiles from Arabidopsis flowers. Plant Cell 15:481-94 (2003) doi:10.1105/tpc.007989
